Regulon: cg2894 regulon
Organism: Corynebacterium glutamicum ATCC 13032
Source: Abasy Atlas

Repressed targets (3):
- cg2895: weak evidence
- cg2894, TetR family regulatory protein: strong evidence
- cg2893, major facilitator superfamily permease: strong evidence
